EC 1.2.98.1: formaldehyde dismutase (BRENDA)
Reaction: 2 formaldehyde + H2O = formate + methanol
Class: Oxidoreductases > Acting on the aldehyde or oxo group of donors > formaldehyde dismutase
Synonyms: aldehyde dismutase, cannizzanase, dismutase, formaldehyde, FDM, N,N9-dimethyl-4-nitrosoaniline oxidoreductase
KEGG pathways: Chloroalkane and chloroalkene degradation; Methane metabolism; Microbial metabolism in diverse environments

Kato, N.; Kobayashi, H.; Shimano, M.; Sakazawa, C. Properties of formaldehyde dismutation catalyzing enzyme of Pseudomonas putida F61 (1984), Agric. Biol. Chem., 48, 2017-2023.
Organisms: Pseudomonas putida, Pseudomonas putida F61
Protein: 2 forms; F61 [Pseudomonas putida]; F61 [Pseudomonas putida F61]
Substrates and products: formaldehyde + H2O -> formate + methanol (dismutation) [Pseudomonas putida, Pseudomonas putida F61]; formaldehyde + H2O + acrolein -> formate + allyl alcohol (coupled oxidoreduction without addition of an electron acceptor) [Pseudomonas putida, Pseudomonas putida F61]; formaldehyde + H2O + acrolein -> formate + allyl alcohol (cross-dismutation) [Pseudomonas putida]; formaldehyde + H2O + acrolein -> formate + allyl alcohol (in general: RCHO + R'CHO = RCOOH + R'CH2OH) [Pseudomonas putida]; formaldehyde + H2O + butyraldehyde -> formate + butanol (coupled oxidoreduction without addition of an electron acceptor) [Pseudomonas putida]; formaldehyde + H2O + butyraldehyde -> formate + butanol (cross-dismutation) [Pseudomonas putida]; formaldehyde + H2O + butyraldehyde -> formate + butanol (in general: RCHO + R'CHO = RCOOH + R'CH2OH) [Pseudomonas putida]; formaldehyde + H2O + crotonaldehyde -> formate + crotonyl alcohol (coupled oxidoreduction without addition of an electron acceptor) [Pseudomonas putida]; formaldehyde + H2O + crotonaldehyde -> formate + crotonyl alcohol (cross-dismutation) [Pseudomonas putida]; formaldehyde + H2O + crotonaldehyde -> formate + crotonyl alcohol (in general: RCHO + R'CHO = RCOOH + R'CH2OH) [Pseudomonas putida]; formaldehyde + H2O + isobutyraldehyde -> formate + isobutanol (coupled oxidoreduction without addition of an electron acceptor) [Pseudomonas putida]; formaldehyde + H2O + isobutyraldehyde -> formate + isobutanol (cross-dismutation) [Pseudomonas putida]; formaldehyde + H2O + isobutyraldehyde -> formate + isobutanol (in general: RCHO + R'CHO = RCOOH + R'CH2OH) [Pseudomonas putida]; formaldehyde + H2O + propionaldehyde -> formate + propanol (coupled oxidoreduction without addition of an electron acceptor) [Pseudomonas putida, Pseudomonas putida F61]; formaldehyde + H2O + propionaldehyde -> formate + propanol (cross-dismutation) [Pseudomonas putida, Pseudomonas putida F61]; formaldehyde + H2O + propionaldehyde -> formate + propanol (in general: RCHO + R'CHO = RCOOH + R'CH2OH) [Pseudomonas putida, Pseudomonas putida F61]; n-butanol + H2O + isobutyraldehyde <=> butyraldehyde + isobutanol (in general: RCH2OH + R'CHO = RCHO + R'CH2OH, aliphatic alcohols with longer carbon chains than C-5, secondary alcohols, diols and aromatic alcohols and the corresponding aldehydes are no substrates) [Pseudomonas putida]
Inhibitors (-): Hg2+ [Pseudomonas putida]; hydroxylamine [Pseudomonas putida]; NaBH4 [Pseudomonas putida]; Semicarbazide [Pseudomonas putida]; thiosulfate [Pseudomonas putida]
Ki: 0.0002 mM for Hg2+ (noncompetitive inhibition) [Pseudomonas putida]; 0.52 mM for Semicarbazide (noncompetitive inhibition) [Pseudomonas putida]
Specific activity: 91.1 µmol/min/mg [Pseudomonas putida]
Subunits: tetramer (4 * 55000, SDS-PAGE) [Pseudomonas putida]
Molecular weight: 55000 Da (4 * 55000, SDS-PAGE) [Pseudomonas putida]; 220000 Da (gel filtration) [Pseudomonas putida]

Kato, N.; Yamagami, T.; Shimao, M.; Sakazawa, C. Formaldehyde dismutase, a novel NAD-binding oxidoreductase from Pseudomonas putida F61 (1986), Eur. J. Biochem., 156, 59-64.
Organisms: Pseudomonas putida, Pseudomonas putida F61
Protein: F61 [Pseudomonas putida, Pseudomonas putida F61]
Substrates and products: 1-butanol + p-nitroso-N,N-dimethylaniline -> n-butanal + reduced p-nitroso-N,N-dimethylaniline (96.2% of activity with ethanol or methanol) [Pseudomonas putida, Pseudomonas putida F61]; 1-pentanol + p-nitroso-N,N-dimethylaniline -> n-pentanal + reduced p-nitroso-N,N-dimethylaniline (9.62% of activity with ethanol) [Pseudomonas putida, Pseudomonas putida F61]; 1-propanol + p-nitroso-N,N-dimethylaniline -> n-propanal + reduced p-nitroso-N,N-dimethylaniline [Pseudomonas putida, Pseudomonas putida F61]; ethanol + p-nitroso-N,N-dimethylaniline -> ethanal + reduced p-nitroso-N,N-dimethylaniline [Pseudomonas putida, Pseudomonas putida F61]; formaldehyde + H2O -> formate + methanol (dismutation) [Pseudomonas putida, Pseudomonas putida F61]
Cofactors: NADH (each subunit contains 1 mol NADH per mol, binds firmly at each active site, enzyme-bound NAD(H) is reduced and oxidized only by the added second substrate (alcohol, aldehyde) not by exogenous electron acceptor) [Pseudomonas putida]
Metals and ions: Zinc (each subunit of the tetramer contains 2 mol zinc per mol) [Pseudomonas putida]
Inhibitors (-): HgCl2 [Pseudomonas putida]; not inhibited by AMP, ADP, ATP and N-methylnicotinamide chloride [Pseudomonas putida]; pyrazole [Pseudomonas putida]
KM: 0.0014 mM for 1-butanol (+ p-nitroso-N,N-dimethylaniline) [Pseudomonas putida]; 0.0032 mM for 1-propanol (+ p-nitroso-N,N-dimethylaniline) [Pseudomonas putida]; 0.02 mM for ethanol (+ p-nitroso-N,N-dimethylaniline) [Pseudomonas putida]; 0.04 mM for methanol (+ p-nitroso-N,N-dimethylaniline) [Pseudomonas putida]
Subunits: tetramer (4 * 44000, SDS-PAGE) [Pseudomonas putida]
Molecular weight: 44000 Da (4 * 44000, SDS-PAGE) [Pseudomonas putida]; 180000 Da (gel filtration) [Pseudomonas putida]
Crystal structure: Pseudomonas putida F61 [Pseudomonas putida]

Kato, N.; Mizuno, S.; Imada, Y.; Shimao, M.; Sakazawa, C. Formate production from methanol by formaldehyde dismutase coupled with a methanol oxidation system (1988), Appl. Microbiol. Biotechnol., 27, 567-571.
Organisms: Pseudomonas putida, Pseudomonas putida F61
Protein: F61 [Pseudomonas putida, Pseudomonas putida F61]
Substrates and products: formaldehyde + H2O -> formate + methanol (dismutation) [Pseudomonas putida, Pseudomonas putida F61]
Stability: enzyme is stabilized by immobilization in an urethane prepolymer [Pseudomonas putida]
Application: synthesis (formate production with immobilized enzyme) [Pseudomonas putida]

Mason, R.P.; Sanders, J.K.M. In vivo enzymology: a deuterium NMR study of formaldehyde dismutase in Pseudomonas putida F61a and Staphylococcus aureus (1989), Biochemistry, 28, 2160-2168.
Organisms: Pseudomonas putida, Pseudomonas putida F61, Staphylococcus aureus
Protein: formaldehyde tolerant strain, grows in the presence of 60 mM formaldehyde; F61 [Pseudomonas putida]; F61 [Pseudomonas putida F61]
Natural substrates and products: formaldehyde + H2O -> formate + methanol (route of detoxification) [Staphylococcus aureus, Pseudomonas putida, Pseudomonas putida F61]
Substrates and products: formaldehyde + H2O -> formate + methanol (dismutation) [Staphylococcus aureus, Pseudomonas putida, Pseudomonas putida F61]; formaldehyde + H2O + acrolein -> formate + allyl alcohol (cross-dismutation) [Pseudomonas putida, Pseudomonas putida F61]; formaldehyde + H2O + butyraldehyde -> formate + butanol (cross-dismutation) [Pseudomonas putida, Pseudomonas putida F61]; formaldehyde + H2O + propionaldehyde -> formate + propanol [Staphylococcus aureus, Pseudomonas putida, Pseudomonas putida F61]

Kato, N.; Shirakawa, K.; Kobayashi, H.; Sakazawa, C. The dismutation of aldehydes by a bacterial enzyme (1983), Agric. Biol. Chem., 47, 39-46.
Organisms: Pseudomonas putida, Pseudomonas putida F61
Protein: F61 [Pseudomonas putida, Pseudomonas putida F61]
Substrates and products: 2-oxo-propanal + H2O + propanal -> pyruvate + propanol [Pseudomonas putida]; acetaldehyde + H2O -> acetate + ethanol [Pseudomonas putida]; formaldehyde + H2O -> formate + methanol (dismutation) [Pseudomonas putida, Pseudomonas putida F61]; formaldehyde + H2O + acrolein -> formate + allyl alcohol (cross-dismutation) [Pseudomonas putida, Pseudomonas putida F61]; formaldehyde + H2O + butyraldehyde -> formate + butanol (cross-dismutation) [Pseudomonas putida, Pseudomonas putida F61]; formaldehyde + H2O + crotonaldehyde -> formate + crotonyl alcohol (cross-dismutation) [Pseudomonas putida]; formaldehyde + H2O + ethanal -> formate + ethanol [Pseudomonas putida]; formaldehyde + H2O + isobutyraldehyde -> formate + isobutanol (cross-dismutation) [Pseudomonas putida, Pseudomonas putida F61]; formaldehyde + H2O + propionaldehyde -> formate + propanol (cross-dismutation) [Pseudomonas putida, Pseudomonas putida F61]; pyruvaldehyde + H2O -> pyruvate + methylglycol [Pseudomonas putida]
Inhibitors (-): CuSO4 [Pseudomonas putida]; FeCl3 [Pseudomonas putida]; HgCl2 [Pseudomonas putida]; iodoacetate [Pseudomonas putida]; p-chloromercuribenzoate [Pseudomonas putida]; ZnSO4 [Pseudomonas putida]
KM: 0.35 mM for formaldehyde [Pseudomonas putida]
Specific activity: 193 µmol/min/mg [Pseudomonas putida]
Subunits: tetramer (4 * 55000, SDS-PAGE) [Pseudomonas putida]
Molecular weight: 55000 Da (4 * 55000, SDS-PAGE) [Pseudomonas putida]; 220000 Da (gel filtration) [Pseudomonas putida]
pH optimum: 8 [Pseudomonas putida]
pH range: 5-9.5 (pH 5: about 10% of activity maximum, pH 9.5: about 50% of activity maximum, no activity at pH 10) [Pseudomonas putida]
Temperature optimum: 40 °C [Pseudomonas putida]
pH stability: 6-7 [Pseudomonas putida]
Thermal stability: 25 °C (10 min, no loss of activity) [Pseudomonas putida]; 30 °C (10 min, 21% loss of activity) [Pseudomonas putida]; 35 °C (10 min, 50% loss of activity) [Pseudomonas putida]; 45 °C (10 min, 82% loss of activity) [Pseudomonas putida]; 50 °C (10 min, 100% loss of activity) [Pseudomonas putida]

Adroer, N.; Casa, C.; de Mas, C.; Sola, C. Mechanism of formaldehyde biodegradation by Pseudomonas putida (1990), Appl. Microbiol. Biotechnol., 33, 217-220.
Organisms: Pseudomonas putida, Pseudomonas putida A2
Protein: constitutive enzyme [Pseudomonas putida, Pseudomonas putida A2]
Natural substrates and products: formaldehyde + H2O -> formate + methanol (dismutation of formaldehyde and use of degradation products as carbon source) [Pseudomonas putida, Pseudomonas putida A2]
Substrates and products: formaldehyde + H2O -> formate + methanol (dismutation) [Pseudomonas putida, Pseudomonas putida A2]
Specific activity: 6000 µmol/min/mg (enzyme activity in resting cells grown on mineral salts medium with 0.04% formaldehyde) [Pseudomonas putida]

Yanase, H.; Noda, H.; Aoki, K.; Kita, K.; Kato, N. Cloning, sequence analysis, and expression of the gene encoding formaldehyde dismutase from Pseudomonas putida F61 (1995), Biosci. Biotechnol. Biochem., 59, 197-202.
Organisms: Pseudomonas putida
Substrates and products: formaldehyde + H2O -> formate + methanol
Cofactors: NADH
Metals and ions: Zinc
Specific activity: 215.6 µmol/min/mg (recombinant enzyme)
Subunits: tetramer (4 * 44000, SDS-PAGE)
Molecular weight: 44000 Da (4 * 44000, SDS-PAGE); 180000 Da
Cloning: expression in Escherichia coli
Purification: recombinant enzyme

Svensson, S.; Lundsjo, A.; Cronholm, T.; Hoog, J.O. Aldehyde dismutase activity of human liver alcohol dehydrogenase (1996), FEBS Lett., 394, 217-220.
Organisms: Homo sapiens
Protein: liver alcoholdehydrogenase class II, class I isoenzymes beta1,beta1 and gamma2,gamma2
Substrates and products: butanal + H2O <=> butanoate + 1-butanol
KM: 1.2 mM for Butanal (isoenzyme gamma2,gamma2); 2.1 mM for Butanal (isoenzyme beta1,beta1); 13 mM for Butanal (class II enzyme)
kcat: 1 s-1 for Butanal (class II enzyme); 1.25 s-1 for Butanal (isoenzyme beta1,beta1); 21.7 s-1 for Butanal (isoenzyme gamma2,gamma2)
Source tissue: liver
Cloning: class I beta1,beta1 and class I gamma2,gamma2 enzyme exressed in Escherichia coli
Purification: recombinant enzyme

Yanase, H.; Moriya, K.; Mukai, N.; Kawata, Y.; Okamoto, K.; Kato, N. Effects of groESL coexpression on the folding of nicotinoprotein formaldehyde dismutase from Pseudomonas putida F61 (2002), Biosci. Biotechnol. Biochem., 66, 85-91.
Organisms: Pseudomonas putida
Substrates and products: 1-butanol + p-nitroso-N,N-dimethylaniline -> n-butanal + reduced p-nitroso-N,N-dimethylaniline; 1-pentanol + p-nitroso-N,N-dimethylaniline -> n-pentanal + reduced p-nitroso-N,N-dimethylaniline; 1-propanol + p-nitroso-N,N-dimethylaniline -> n-propanal + reduced p-nitroso-N,N-dimethylaniline; cyclohexanol + p-nitroso-N,N-dimethylaniline -> cyclohexanal + reduced p-nitroso-N,N-dimethylaniline (50% of activity with ethanol); ethanol + p-nitroso-N,N-dimethylaniline -> ethanal + reduced p-nitroso-N,N-dimethylaniline; n-hexanol + p-nitroso-N,N-dimethylaniline -> n-hexanal + reduced p-nitroso-N,N-dimethylaniline (14% of activity with ethanol)
Metals and ions: Zinc
Specific activity: 177 µmol/min/mg (recombinant enzyme coexpressed with GroESL)
Subunits: tetramer (4 * 44000, SDS-PAGE)
Molecular weight: 44000 Da (4 * 44000, SDS-PAGE); 180000 Da
Crystal structure: recombinant enzyme
Cloning: coexpression in Escherichia coli with GroESL

Riis, V.; Miethe, D.; Babel, W. Formate-stimulated oxidation of methanol by Pseudomonas putida 9816 (2003), Biosci. Biotechnol. Biochem., 67, 684-690.
Organisms: Pseudomonas putida, Pseudomonas putida 9816
Natural substrates and products: formate + methanol -> formaldehyde (the utilization of methanol can be accelerated by adding formate, which helps oxidize methanol and win biologically energy. This pseudo-oxidation is catalyzed by a reverse formaldehyde dismutase) [Pseudomonas putida, Pseudomonas putida 9816]
Substrates and products: formate + methanol -> formaldehyde [Pseudomonas putida, Pseudomonas putida 9816]

Park, H.; Lee, H.; Ro, Y.T.; Kim, Y.M. Identification and functional characterization of a gene for the methanol: N,N'-dimethyl-4-nitrosoaniline oxidoreductase from Mycobacterium sp. strain JC1 (DSM 3803) (2010), Microbiology, 156, 463-471.
Organisms: Mycobacterium sp., Mycobacterium sp. DSM 3803, Mycobacterium sp. DSM 3803 / JC1
Protein: C5MRT8 (bifunctional enzyme. In addition to dismutase activity, enzyme oxidizes ethanol and formaldehyde as well as methanol) [Mycobacterium sp., Mycobacterium sp. DSM 3803]
Substrates and products: 2 formaldehyde -> formate + methanol [Mycobacterium sp., Mycobacterium sp. DSM 3803 / JC1, Mycobacterium sp. DSM 3803]
Function: physiological function (an emzyme-deficient mutant cannot grow on methanol as sole source of carbon and energy) [Mycobacterium sp.]
Expression: up-regulated (transcription is upregulated in cells growing on methanol) [Mycobacterium sp.]
Names used: N,N9-dimethyl-4-nitrosoaniline oxidoreductase [Mycobacterium sp.]

Alka, K.; Ryan, B.J.; Dolly, J.O.; Henehan, G.T. Substrate profiling and aldehyde dismutase activity of the Kvbeta2 subunit of the mammalian Kv1 potassium channel (2010), Int. J. Biochem. Cell Biol., 42, 2012-2018.
Organisms: no activity in Rattus norvegicus

Yonemitsu, H.; Shiozaki, E.; Hitotsuda, F.; Kishimoto, N.; Okuno, Y.; Nakagawa, K.; Hori, K. Biodegradation of high concentrations of formaldehyde by lyophilized cells of Methylobacterium sp. FD1 (2016), Biosci. Biotechnol. Biochem., 80, 2264-2270.
Organisms: Methylobacterium sp.
Natural substrates and products: 2 formaldehyde + H2O -> formate + methanol
pH optimum: 5-7
Temperature optimum: 40 °C
Names used: cannizzanase

Blaschke, L.; Wagner, W.; Werkmeister, C.; Wild, M.; Gihring, A.; Rupp, S.; Zibek, S. Development of a simplified purification method for a novel formaldehyde dismutase variant from Pseudomonas putida J3 (2017), J. Biotechnol., 241, 69-75.
Organisms: Pseudomonas putida, Pseudomonas putida J3
Natural substrates and products: 2 formaldehyde + H2O -> formate + methanol [Pseudomonas putida, Pseudomonas putida J3]
Subunits: x * 44000, SDS-PAGE [Pseudomonas putida]
Molecular weight: 44000 Da (x * 44000, SDS-PAGE) [Pseudomonas putida]
Cloning: expressed in Escherichia coli BW3110 cells [Pseudomonas putida]
Purification: Ni-NTA resin column chromatography [Pseudomonas putida]
Names used: FDM [Pseudomonas putida]

Kunkel, B.; Seeburg, D.; Peppel, T.; Stier, M.; Wohlrab, S. Combination of chemo- and biocatalysis Conversion of biomethane to methanol and formic acid (2019), Appl. Sci., 9, 2798 .
Organisms: Pseudomonas putida
Protein: A0A218KRN4
Cloning: expression in Escherichia coli
Application: synthesis production of methanol and formic acid using a chemo-/biocatalytic oxidation cascade. Starting from synthetic biogas, methane is oxidized to formaldehyde over a mesoporous VOx/SBA-15 catalyst. Formaldehyde is disproportionated enzymatically towards methanol and formic acid in equimolar ratio by formaldehyde dismutase. The cascades generate methanol in much higher productivity compared to methane monooxygenase

Yonemitsu, H.; Kikuchi, Y. Biodegradation of high concentrations of formaldehyde using Escherichia coli expressing the formaldehyde dismutase gene of Methylobacterium sp. FD1 (2018), Biosci. Biotechnol. Biochem., 82, 49-56 .
Organisms: Methylobacterium sp. FD1
Protein: A0A224AQI3
Subunits: x * 42877, calculated from sequence, x * 41000-43000, SDS-PAGE
pI: 6.6 (calculated from sequence)
Purification: partial, by ammonium sulfate fractionation and hydrophobic interaction chromatography
Application: degradation (resting Escherichia coli cells transformed with the formaldehyde dismutase gene degrade high concentrations of formaldehyde and produce formic acid and methanol that are molar equivalents of one-half of the degraded formaldehyde. The lyophilized cells of the recombinant Escherichia coli also degrade high concentrations of formaldehyde)
Names used: FDM

Imoto, S.; Yonemitsu, H.; Totsui, N.; Kishimoto, N. Purification and characterization of formaldehyde dismutases of Methylobacterium sp. FD1 (2020), Biosci. Biotechnol. Biochem., 84, 1444-1450 .
Organisms: Methylobacterium sp. FD1
Protein: A0A224AQI3, A0A6F8QRG1 (A0A224AQI3: isoform Fdm1; A0A6F8QRG1: isoform Fdm2; A0A6F8QRG1: isoform Fdm3)
Substrates and products: 2 butanal + H2O -> butanoate + 1-butanol; 2 formaldehyde + H2O -> formate + methanol; 2 propanal + H2O -> propanoate + 1-propanol; enzyme additionally displays methanol:p-nitroso-N,N-dimethylaniline oxidoreductase activity, reaction of EC 1.1.99.36
Cofactors: NAD+ (bound to enzyme); NADH (bound to enzyme)
Metals and ions: Zn2+ (1.7 mol per mol of enzyme); Zn2+ (1.2 mol per mol of enzyme); Zn2+ (0.7 mol per mol of enzyme)
KM: 4-10 mM for formaldehyde (pH 7, 30°C); 620 mM for formaldehyde (pH 7, 30°C); 870 mM for formaldehyde (pH 7, 30°C)
kcat: 3000 s-1 for formaldehyde (pH 7, 30°C); 4300 s-1 for formaldehyde (pH 7, 30°C); 7500 s-1 for formaldehyde (pH 7, 30°C)
kcat/KM: 5.6 mM-1 s-1 for formaldehyde (pH 7, 30°C); 6.9 mM-1 s-1 for formaldehyde (pH 7, 30°C); 8.6 mM-1 s-1 for formaldehyde (pH 7, 30°C)
Subunits: tetramer (4 * 43600, SDS-PAGE); tetramer (4 * 43700, SDS-PAGE); tetramer (4 * 44600, SDS-PAGE)
Molecular weight: 181000 Da (gel filtration); 184000 Da (gel filtration); 188000 Da (gel filtration)
pH optimum: 6; 6.5
Temperature optimum: 25 °C; 30 °C; 35 °C
Cloning: expression in Escherichia coli
Purification: recombinant protein, by immobilized metal affinity chromatography
Names used: FDM; Fdm1; Fdm2; Fdm3

Sutton, D.; Livingstone, P.G.; Furness, E.; Swain, M.T.; Whitworth, D.E. Genome-wide identification of myxobacterial predation genes and demonstration of formaldehyde secretion as a potentially predation-resistant trait of Pseudomonas aeruginosa (2019), Front. Microbiol., 10, 2650 .
Organisms: Pseudomonas aeruginosa
Function: physiological function (formaldehyde dismutase is associated with superior predation of Pseudomonas aeruginosa, and predatory activity of a strain lacking Fdm can be increased by the exogenous addition of a formaldehyde detoxifying enzyme)